Organism: Leptothrix cholodnii SP-6
Source: RegPrecise 3
Regulator type: Transcription factor
Size: 4 genes in 2 operons
Method: comparative genomics reconstruction; positions are relative to the first gene's start codon

Regulated operons:
- COG2863-COG3258. Site: CGCTGATCCGATCGA-(10)-ATCTGCACCTGACCG at -110 (score 7.1). Genes: COG2863 (Lcho_1322): Probable cytochrome c2; COG3258 (Lcho_1321): Putative diheme cytochrome c-553.
- Daci_5825-COG0348. Site: ATCTGATGCTATCGA-(10)-ATCTGAATCTACCGG at -69 (score 8.3). Genes: Daci_5825 (Lcho_0727): Acyl-CoA dehydrogenase, short-chain specific (EC 1.3.99.2); COG0348 (Lcho_0728): Polyferredoxin.

Regulon: YdcR regulon
Regulator family: GntR/MocR
Regulator locus tag: Lcho_0726
Regulog: YdcR - Comamonadaceae
